Organism: Homo sapiens

Complexes listed under this subunit:
1. [this subunit] x3 [PDB; PDB:3mts]

Subunit: SUV39H1